Pathway figure: Hepatocellular processing of, and immune modulation by, the precore protein
Paper: Hepatitis B Precore Protein: Pathogenic Potential and Therapeutic Promise. Renae Walsh, et al. Yonsei Med J. 2012 Sep 1;53(5):875-885. PMC3423855, F1
Automatic matches of the figure's words to Homo sapiens gene names (unchecked): TLR2, CD86, MAL, MYD88

Caption: Hepatocellular processing of, and immune modulation by, the precore protein. The precore precursor protein (p25) is translated from the precore mRNA transcript, and targeted to the ER by an N-terminal ER signal sequence where it is processed N-terminally, removing 19 residues, to produce the p22 intracellular precore protein. Further processing following the secretory pathway results in a C-terminal truncation of approximately 34 residues to produce HBeAg (p17). The arginine-rich C-terminal domain is integral for DNA binding by the closely related HBcAg or core protein (p21). HBeAg (p17) self assembles to form dimers and RNA/DNA-negative capsids which can be secreted from the hepatocyte. In addition to the secretory pathway, precore protein may enter the cytosolic pathway, resulting in the envelopment and secretion of RNA/DNA-negative Dane particles, which potentially act as an immune decoy. Alternatively, precore protein has been detected in the nuclear compartment, suggesting the possible existence of a precore nuclear localisation pathway. Secreted HBeAg levels influence innate and adaptive immune responses. In HBeAg positive HBV, high HBeAg serum levels directly dampen the innate immune response by down-regulation of TLR2, which subsequently lowers TNFα levels and induces a low pro-inflammatory state. HBeAg also down-regulates expression of the CD86 co-stimulatory molecule, thereby regulating activation of the adaptive immune response. Conversely, HBeAg negative HBV equates to low HBeAg serum load, with no tolerance effect on the innate and adaptive immune responses, leading to the development of a high pro-inflammatory state. ER, Endoplasmic Reticulum; HBeAg, hepatitis B e antigen; HBV, hepatitis B virus; TLR, Toll-like receptor; TNFα, tumor necrosis factor alpha.
